Biotransformation rule bt0013: monosubstituted Benzenoid -> Add p-OH (EAWAG-BBD)

substituted Pyridine -> Add p-OH
Aerobic Likelihood: Neutral
EAWAG-BBD Reaction(s):
- Benzoate ([O-]C(=O)c1ccccc1) + NADPH + H+ + O2 => 4-Hydroxybenzoate (Oc1ccc(cc1)C([O-])=O) + NADP+ + H2O; catalysed by benzoate 4-monooxygenase (EC 1.14.13.12); reference: Sahasrabudhe SR, Modi VV. Biochem Int (1985) 10(4): 525-9.
- Toluene (Cc1ccccc1) + NADH + H+ + O2 => 4-Hydroxytoluene (Cc1ccc(O)cc1) + NAD+ + H2O; catalysed by toluene 4-monooxygenase (EC 1.14.13.-); reference: Yen KM, Karl MR, Blatt LM, Simon MJ, Winter RB, Fausset PR, Lu HS, Harcourt AA, Chen KK. J Bacteriol (1991) 173(17): 5315-27.
Similarities:
bt0011: monosubstituted Benzenoid --> Add o-OH
bt0375: 1-unsubstituted Furan derivative --> 1-Hydroxyfuran derivative
Enzymes whose known reactions match this rule in silico (enviLink):  (EC 1.14.13.-); toluene 4-monooxygenase (EC 1.14.13.236); benzoate 4-monooxygenase (EC 1.14.14.92); nicotinate dehydrogenase (EC 1.17.1.5); nicotine dehydrogenase (EC 1.5.99.4).